Left side:
- tigogenin: CHEBI:9595; formula C27H44O3, charge 0; SMILES C[C@@H]1CC[C@@]2(OC1)O[C@H]1C[C@H]3[C@@H]4CC[C@H]5C[C@@H](O)CC[C@]5(C)[C@H]4CC[C@]3(C)[C@H]1[C@@H]2C
- UDP-alpha-D-glucose [UDP-α-D-glucose(2−)]: CHEBI:58885; formula C15H22N2O17P2, charge -2; SMILES O=c1ccn([C@@H]2O[C@H](COP(=O)([O-])OP(=O)([O-])O[C@H]3O[C@H](CO)[C@@H](O)[C@H](O)[C@H]3O)[C@@H](O)[C@H]2O)c(=O)[nH]1
Right side:
- tigogenin 3-O-beta-D-glucopyranoside [tigogenin 3-O-β-D-glucopyranoside]: CHEBI:166995; formula C33H54O8, charge 0; SMILES C[C@@H]1CC[C@@]2(OC1)O[C@H]1C[C@H]3[C@@H]4CC[C@H]5C[C@@H](O[C@@H]6O[C@H](CO)[C@@H](O)[C@H](O)[C@H]6O)CC[C@]5(C)[C@H]4CC[C@]3(C)[C@H]1[C@@H]2C
- UDP [UDP(3−)]: CHEBI:58223; formula C9H11N2O12P2, charge -3; SMILES O=c1ccn([C@@H]2O[C@H](COP(=O)([O-])OP(=O)([O-])[O-])[C@@H](O)[C@H]2O)c(=O)[nH]1
- H(+) [hydron]: CHEBI:15378; formula H, charge 1; SMILES [H+]
Reaction SMILES (left to right): [H][C@@]12CC[C@]3([H])[C@]([H])(CC[C@@]4(C)[C@@]3([H])C[C@]3([H])O[C@]5(CC[C@@H](C)CO5)[C@@H](C)[C@]43[H])[C@@]1(C)CC[C@H](O)C2.O=C1C=CN([C@@H]2O[C@H](COP(=O)([O-])OP(=O)([O-])O[C@H]3O[C@H](CO)[C@@H](O)[C@H](O)[C@H]3O)[C@@H](O)[C@H]2O)C(=O)N1>>[H][C@@]12CC[C@]3([H])[C@]([H])(CC[C@@]4(C)[C@@]3([H])C[C@]3([H])O[C@]5(CC[C@@H](C)CO5)[C@@H](C)[C@]43[H])[C@@]1(C)CC[C@H](O[C@@H]1O[C@H](CO)[C@@H](O)[C@H](O)[C@H]1O)C2.O=C1C=CN([C@@H]2O[C@H](COP(=O)([O-])OP(=O)([O-])[O-])[C@@H](O)[C@H]2O)C(=O)N1.[H+]
Status: approved, chemically balanced.

Enzymes curated in Swiss-Prot (1 proteins, 1 organisms):
- Solanum aculeatissimum (Dutch eggplant) (Solanum khasianum): GT4A, Nuatigenin 3-beta-glucosyltransferase (Q5H861; physiological direction left-to-right; experimental; PMID:15821879)

Literature: PMID:15821879

These participants make up RHEA:66276: tigogenin + UDP-alpha-D-glucose = tigogenin 3-O-beta-D-glucopyranoside + UDP + H(+)
Gene Ontology function: GO:0016906 sterol 3-beta-glucosyltransferase activity
Specific form of: a sterol + UDP-alpha-D-glucose = a sterol 3-beta-D-glucoside + UDP + H(+) (RHEA:22724)
